SLC23A2
Organism: Homo sapiens
Identifier: Q9UGH3
Protein name: Solute carrier family 23 member 2

Regulation collected from pathway and interaction resources:
1. YY1 (Transcriptional repressor protein YY1) induces transcription of SLC23A2 [Pavlidis2021; PMID 21335086]

Intercellular roles and location: cell surface, intracellular, peripheral, plasma membrane, plasma membrane transmembrane, receptor, transmembrane, transporter